Organism: Deinococcus radiodurans (strain ATCC 13939 / DSM 20539 / JCM 16871 / CCUG 27074 / LMG 4051 / NBRC 15346 / NCIMB 9279 / VKM B-1422 / R1)

Member: Phosphomethylpyrimidine synthase, gene thiC (DR_A0175), UniProt Q9RYX8, EC 4.1.99.17
  5-amino-1-(5-phospho-beta-D-ribosyl)imidazole + S-adenosyl-L-methionine = 4-amino-2-methyl-5-(phosphooxymethyl)pyrimidine + CO + 5'-deoxyadenosine + formate + L-methionine + 3 H(+) [RHEA:24840]
  Cofactors: [4Fe-4S] cluster
  Evidence for the pathway: by sequence model
Member: Thiazole synthase, gene thiG (DR_A0172), UniProt Q9RYY1, EC 2.8.1.10
  [ThiS sulfur-carrier protein]-C-terminal-Gly-aminoethanethioate + 2-iminoacetate + 1-deoxy-D-xylulose 5-phosphate = [ThiS sulfur-carrier protein]-C-terminal Gly-Gly + 2-[(2R,5Z)-2-carboxy-4-methylthiazol-5(2H)-ylidene]ethyl phosphate + 2 H2O + H(+) [RHEA:26297]
  Location: Cytoplasm
  Function: Catalyzes the rearrangement of 1-deoxy-D-xylulose 5-phosphate (DXP) to produce the thiazole phosphate moiety of thiamine. Sulfur is provided by the thiocarboxylate moiety of the carrier protein ThiS. In vitro, sulfur can be provided by H(2)S.
  Evidence for the pathway: by sequence model

Sub-pathway: thiamine phosphate from 4-amino-2-methyl-5-diphosphomethylpyrimidine and 4-methyl-5-(2-phosphoethyl)-thiazole
Step 1 of 1: Thiamine-phosphate synthase, gene thiE (DR_A0174), UniProt Q9RYX9, EC 2.5.1.3
  2-[(2R,5Z)-2-carboxy-4-methylthiazol-5(2H)-ylidene]ethyl phosphate + 4-amino-2-methyl-5-(diphosphooxymethyl)pyrimidine + 2 H(+) = thiamine phosphate + CO2 + diphosphate [RHEA:47844]
  2-(2-carboxy-4-methylthiazol-5-yl)ethyl phosphate + 4-amino-2-methyl-5-(diphosphooxymethyl)pyrimidine + 2 H(+) = thiamine phosphate + CO2 + diphosphate [RHEA:47848]
  4-methyl-5-(2-phosphooxyethyl)-thiazole + 4-amino-2-methyl-5-(diphosphooxymethyl)pyrimidine + H(+) = thiamine phosphate + diphosphate [RHEA:22328]
  Cofactors: Mg(2+)
  Function: Condenses 4-methyl-5-(beta-hydroxyethyl)thiazole monophosphate (THZ-P) and 2-methyl-4-amino-5-hydroxymethyl pyrimidine pyrophosphate (HMP-PP) to form thiamine monophosphate (TMP).
  Evidence for the pathway: by sequence model

Pathway: thiamine diphosphate biosynthesis (cofactor biosynthesis) in Deinococcus radiodurans (strain ATCC 13939 / DSM 20539 / JCM 16871 / CCUG 27074 / LMG 4051 / NBRC 15346 / NCIMB 9279 / VKM B-1422 / R1).
